Fasciola hepatica modulates macrophage activation
Helminth Infections: Recognition and Modulation of the Immune Response by Innate Immune Cells. Claudia Cristina Motran, et al. Front Immunol. 2018;9:664. PMC5893867, Figure 1

Fasciola hepatica modulates macrophage activation. F. hepatica ES, F. hepatica tegumental antigens (FhTeg), and ES-derived enzymes, such as thioredoxin peroxidase (Tpx), 2-Cys peroxiredoxin (Prx), and heme-oxygenase-1 (AO-1) drive Mo phenotype toward an alternative activation profile. Fatty acid binding protein (Fh12) binds the co-receptor CD14 and inhibits LPS-induced TLR4 activation, suppressing the expression of IL-12, TNF, IL-6, and IL-1β. F. hepatica Cathepsin L1 (FheCL1) induces TLR3 degradation, which impairs LPS-induced TLR4–TRIF-dependent pathway with the consequent inhibition of inflammatory cytokine production. The decrease of an inflammatory cytokine milieu might promote the inhibition of a Th1 type response favoring a Th2 profile. F. hepatica defense molecule 1 (FhHDM-1) has been shown to have the ability to destabilize lysosomal acidification, which impairs Mo NLRP3 activation and consequently inflammasome function, resulting in the downregulation of IL-1 β production.

Text mining of the figure suggests these Homo sapiens genes: PRX, TLR4, CD14, TLR3, NLRP3
